Organism: Bos taurus
Type: enzyme
EC: 2.3.1.97
General function: Involved in glycylpeptide N-tetradecanoyltransferase ac
Specific function: Adds a myristoyl group to the N-terminal glycine residue of certain cellular and viral proteins.

Associated metabolites
Tetradecanoyl-CoA

Protein: Glycylpeptide N-tetradecanoyltransferase 2 (gene NMT2, UniProt Q9N181, BMDBP01084)